Reaction: H2O + Ecdysone 22-phosphate <-> Phosphate + Ecdysone (SABIO-RK)

Bombyx mori: Phosphoric monoester hydrolases (EC 3.1.3), EPP (Q7YTB0). Source: Purification, kinetic characterization, and molecular cloning of a novel enzyme ecdysteroid-phosphate phosphatase (PMID 12721294).
  - Ecdysone 22-phosphate + H2O => Phosphate + Ecdysone; rate law Michaelis-Menten; pH 7.5, 37 °C; Km(Ecdysone 22-phosphate) 5.88e-06 M, kcat 0.94 s^-1, kcat/Km(Ecdysone 22-phosphate) 1.61e+05 M^-1 s^-1, Vmax 2.083e-05 mol s^-1 g^-1, concentration(Ecdysone 22-phosphate) 4e-07 to 0.0002048 M
  - Ecdysone 22-phosphate + H2O => Phosphate + Ecdysone; rate law Michaelis-Menten; recombinant; pH 7.5, 37 °C; Km(Ecdysone 22-phosphate) 6.12e-06 M, kcat 0.85 s^-1, Vmax 1.883e-05 mol s^-1 g^-1, concentration(Ecdysone 22-phosphate) 4e-07 to 0.0002048 M
  - H2O + Ecdysone 22-phosphate => Phosphate + Ecdysone; inhibited by 4-Nitrophenyl phosphate; rate law Competitive inhibition; pH 7.5, 37 °C; Km(Ecdysone 22-phosphate) 5.88e-06 M, Vmax 2.083e-05 mol s^-1 g^-1, concentration(4-Nitrophenyl phosphate) 0 to 0.01 M, kcat/Km(Ecdysone 22-phosphate) 1.61e+05 M^-1 s^-1, concentration(Ecdysone 22-phosphate) 4e-07 to 0.0002048 M, kcat 0.94 s^-1